Loganin (cpd01023) in ModelSEED biochemistry

formula C17H26O10, charge 0, mass 390.0; SMILES COC(=O)C1=CO[C@@H](O[C@@H]2O[C@H](CO)[C@@H](O)[C@H](O)[C@H]2O)[C@@H]2[C@@H](C)[C@@H](O)C[C@H]12; InChIKey AMBQHHVBBHTQBF-UOUCRYGSSA-N

Synonyms: 1-(beta-D-glucopyranosyloxy)-1,4a,5,6,7,7a-hexahydro-6-hydroxy-7-methylcyclopenta[c]pyran-4-carboxylic acid methyl ester; loganoside; methyl (1S,4aS,6S,7R,7aS)-1-(beta-D-glucopyranosyloxy)-6-hydroxy-7-methyl-1,4a,5,6,7,7a-hexahydrocyclopenta[c]pyran-4-carboxylate

KEGG C01433; MetaCyc LOGANIN; ChEBI 15771

Formed in:
- S-Adenosyl-L-methionine + Loganate <=> S-Adenosyl-homocysteine + Loganin (rxn02535, EC 2.1.1.50)
- NADPH + O2 + H+ + Deoxyloganin => H2O + NADP + Loganin (rxn02537, EC 1.14.13.74)
- UDP-glucose + loganetin <=> UDP + H+ + Loganin (rxn43266)
- O2 + Deoxyloganin + Reduced flavin <=> H2O + H+ + Loganin + Flavin (rxn45858, EC 1.14.14.85)
- O2 + Deoxyloganin + reduced [NADPH--hemoprotein reductase] <=> H2O + H+ + Loganin + oxidized [NADPH--hemoprotein reductase] (rxn48683)
Consumed in:
- NADPH + O2 + H+ + Loganin => 2 H2O + NADP + Secologanin (rxn02536, EC 1.3.3.9)
- O2 + Loganin + Reduced flavin <=> 2 H2O + H+ + Secologanin + Flavin (rxn43997)
- O2 + Loganin + reduced [NADPH--hemoprotein reductase] <=> 2 H2O + H+ + Secologanin + oxidized [NADPH--hemoprotein reductase] (rxn49359)